EC 3.1.1.73: feruloyl esterase (BRENDA) (part 2 of 13)
Reaction: feruloyl-polysaccharide + H2O = ferulate + Polysaccharide

Garcia, B.L.; Ball, A.S.; Rodriguez, J.; Perez-Leblic, M.I.; Arias, M.E.; Copa-Patino, J.L. Production and characterization of ferulic acid esterase activity in crude extracts by Streptomyces avermitilis CECT 3339 (1998), Appl. Microbiol. Biotechnol., 50, 213-218.
Organisms: Aspergillus oryzae, Neocallimastix sp., Streptomyces olivochromogenes, Streptomyces avermitilis, Streptomyces avermitilis CECT 3339, Streptomyces sp., Streptomyces sp. C-248
Protein: CECT 3339 [Streptomyces avermitilis, Streptomyces avermitilis CECT 3339]; and strain C-254 [Streptomyces sp., Streptomyces sp. C-248]
Natural substrates and products: feruloyl-polysaccharide + H2O -> ferulate + polysaccharide [Streptomyces sp., Streptomyces olivochromogenes, Aspergillus oryzae, Neocallimastix sp., Streptomyces avermitilis, Streptomyces sp. C-248, Streptomyces avermitilis CECT 3339]; oat spelt xylan + H2O -> ferulic acid + ? [Streptomyces avermitilis, Streptomyces avermitilis CECT 3339]; sugar beet pulp + H2O -> ferulic acid + ? [Streptomyces avermitilis, Streptomyces avermitilis CECT 3339]; wheat bran + H2O -> ferulic acid + p-coumaric acid + ? [Streptomyces avermitilis, Streptomyces avermitilis CECT 3339]
Substrates and products: cinnamic acid methyl ester + H2O -> cinnamic acid + methanol [Neocallimastix sp., Streptomyces avermitilis, Streptomyces avermitilis CECT 3339]
Inhibitors (-): ferulic acid (end-product inhibition) [Streptomyces avermitilis]
KM: Km 56.4 mg/ml, wheat bran as substrate [Streptomyces avermitilis]
Localisation: extracellular [Streptomyces olivochromogenes, Neocallimastix sp., Streptomyces avermitilis]
pH optimum: 6 [Streptomyces avermitilis]
pH range: 3-9 [Streptomyces avermitilis]
Temperature optimum: 50 °C [Neocallimastix sp., Streptomyces avermitilis]
pH stability: 3-7 (fully stable in this range) [Aspergillus oryzae]; 6-8 [Streptomyces avermitilis]
Thermal stability: 30-40 °C (at 50°C 50% activity lost in 45 min, rapid inactivation at 60°C and above) [Streptomyces avermitilis]
Application: degradation (capable of decolourising effluent from the paper industry, potential application in obtaining ferulic acid from agriculture waste materials produced by milling, brewing and sugar industries) [Streptomyces avermitilis]; nutrition (potential role for this enzyme in combination with endoxylanases for upgrading of plant-residue silage and potential biotechnological applications in biopulping and biobleaching and the bioconversion of lignocellulosic residues, in order to improve the efficiency of xylanase treatment) [Streptomyces avermitilis]

Koseki, T.; Furuse, S.; Iwano, K.; Matsuzawa, H. Purification and characterization of a feruloylesterase from Aspergillus awamori (1998), Biosci. Biotechnol. Biochem., 62, 2032-2034.
Organisms: Aspergillus awamori, Aspergillus niger, Aspergillus oryzae, Streptomyces olivochromogenes
Natural substrates and products: feruloyl-polysaccharide + H2O -> ferulate + polysaccharide [Aspergillus niger, Streptomyces olivochromogenes, Aspergillus oryzae, Aspergillus awamori]; wheat bran + H2O -> ferulic acid + p-coumaric acid + ? [Aspergillus niger, Aspergillus awamori]
Substrates and products: 1-naphthyl acetate + H2O -> acetic acid + 1-naphthol [Aspergillus awamori]; 1-naphthyl butyrate + H2O -> butyric acid + 1-naphthol [Aspergillus awamori]; 1-naphthyl pentanoate + H2O -> pentanoic acid + 1-naphthol [Aspergillus awamori]; 1-naphthyl propionate + H2O -> propionic acid + 1-naphthol [Aspergillus awamori]; beta-naphythyl esters no substrates of the enzyme [Aspergillus awamori]
Inhibitors (-): 2-ethyl-5-phenylisoxazolium-3'-sulfonate [Aspergillus awamori]; diisopropylfluorophosphate [Aspergillus awamori]; p-bromophenacyl bromide [Aspergillus awamori]; phenylmethylsulfonyl fluoride [Aspergillus awamori]
KM: 10 mM for 1-acetoxynaphthalene [Aspergillus awamori]
Specific activity: 65.1 µmol/min/mg [Aspergillus awamori]
Localisation: extracellular [Streptomyces olivochromogenes, Aspergillus awamori]
Subunits: monomer [Streptomyces olivochromogenes]; monomer (1 * 35000, SDS-PAGE) [Aspergillus awamori]
Molecular weight: 35000 Da (SDS-PAGE) [Aspergillus awamori]
pH optimum: 5 [Aspergillus niger, Aspergillus awamori]
Temperature optimum: 45 °C [Aspergillus awamori]
pH stability: 4-11 [Aspergillus awamori]
Thermal stability: 50 °C (stable up to) [Aspergillus awamori]
Application: nutrition (a common fungus used in the fermentation of shochu) [Aspergillus awamori]

Ferreira, P.; Diez, N.; Gutierrez, C.; Soliveri, J.; Copa-Patino, J.L. Streptomyces avermitilis CECT 3339 produces a ferulic acid esterase able to release ferulic acid from sugar beet pulp soluble feruloylated oligosaccharides (1999), J. Sci. Food Agric., 79, 440-442.
Organisms: Aspergillus niger, Streptomyces olivochromogenes, Pseudomonas fluorescens, Streptomyces avermitilis, Streptomyces avermitilis CECT 3339, Streptomyces sp., Streptomyces sp. C-248
Protein: subsp. cellulosa [Pseudomonas fluorescens]; CECT 3339 [Streptomyces avermitilis, Streptomyces avermitilis CECT 3339]; and strain C-254 [Streptomyces sp., Streptomyces sp. C-248]
Natural substrates and products: feruloyl-polysaccharide + H2O -> ferulate + polysaccharide [Aspergillus niger, Pseudomonas fluorescens, Streptomyces sp., Streptomyces olivochromogenes, Streptomyces avermitilis, Streptomyces sp. C-248, Streptomyces avermitilis CECT 3339]; sugar beet pulp + H2O -> ferulic acid + ? [Aspergillus niger]; sugar beet pulp + H2O -> ferulic acid + ? (by-product of the sugar industry) [Streptomyces avermitilis, Streptomyces avermitilis CECT 3339]
Substrates and products: de-starched wheat bran + H2O -> ferulic acid + ? [Aspergillus niger, Streptomyces olivochromogenes, Streptomyces avermitilis, Streptomyces avermitilis CECT 3339]; no esterase activity on methyl caffeate [Streptomyces avermitilis, Streptomyces avermitilis CECT 3339]
Application: degradation (capable of decolourising effluent from the paper industry, potential application in obtaining ferulic acid from agriculture waste materials produced by milling, brewing and sugar industries) [Streptomyces avermitilis]; nutrition [Streptomyces avermitilis]

Dzedzyulya, E.I.; Becker, E.G.; Okunev, O.N.; Sinitsyn, A.P. Feruloyl esterase from Aspergillus sp.: Purification, properties, and action on natural substrates (1999), Biochemistry (Moscow), 64, 405-410.
Organisms: Aspergillus awamori, Aspergillus niger, Aspergillus sp.
Natural substrates and products: feruloyl-polysaccharide + H2O -> ferulate + polysaccharide [Aspergillus niger, Aspergillus sp., Aspergillus awamori]; sugar beet pulp + H2O -> ferulic acid + ? [Aspergillus niger, Aspergillus sp.]; wheat bran + H2O -> ferulic acid + p-coumaric acid + ? [Aspergillus niger, Aspergillus sp., Aspergillus awamori]
Substrates and products: 1-naphthyl acetate + H2O -> acetic acid + 1-naphthol [Aspergillus sp., Aspergillus awamori]; ferulic acid methyl ester + H2O -> ferulic acid + methanol [Aspergillus niger, Aspergillus sp., Aspergillus awamori]; feruloyl arabinoside + H2O -> ferulic acid + coumaric acid + cinnamic acid + arabinose (structural analog of natural substrates of feruloyl esterases) [Aspergillus sp.]; does not hydrolyze wheat straw, purified enzyme is inactive towards the p-coumaric methyl ester [Aspergillus sp.]; p-coumaric acid methyl ester + H2O -> p-coumaric acid + methanol [Aspergillus niger, Aspergillus sp., Aspergillus awamori]; p-nitrophenyl acetate + H2O -> p-nitrophenol + acetate [Aspergillus niger, Aspergillus sp., Aspergillus awamori]
Specific activity: 1.23 µmol/min/mg (activity toward ferulic acid methyl ester) [Aspergillus sp.]; 26 µmol/min/mg (activity toward feruloyl arabinoside) [Aspergillus sp.]
Localisation: extracellular [Aspergillus sp., Aspergillus awamori]
Molecular weight: 42000 Da [Aspergillus sp.]
pH optimum: 4-6 [Aspergillus sp.]
Temperature optimum: 40 °C (maximal activity toward ferulic acid methyl ester) [Aspergillus sp.]; 50-60 °C (maximal activity toward feruloyl arabinoside) [Aspergillus sp.]
pH stability: 5 [Aspergillus sp.]
Thermal stability: 50 °C [Aspergillus awamori]; 50 °C (completely inactivated within 30 min at 70°C) [Aspergillus sp.]

Garcia-Conesa, M.T.; Kroon, P.A.; Ralph, J.; Mellon, F.A.; Colquhoun, I.J.; Saulnier, L.; Thibault, J.F.; Williamson, G. A cinnamoyl esterase from Aspergillus niger can break plant cell wall cross-links without release of free diferulic acids (1999), Eur. J. Biochem., 266, 644-652.
Organisms: Aspergillus niger, Pseudomonas fluorescens
Natural substrates and products: barley + H2O -> 5-5-diferulic acid + ? (FAEA, presolubilized substrate) [Aspergillus niger]; feruloyl-polysaccharide + H2O -> ferulate + polysaccharide [Aspergillus niger, Pseudomonas fluorescens]; oat spelt xylan + H2O -> ferulic acid + ? [Aspergillus niger]; sugar beet pulp + H2O -> trans,trans-diferulic acid + ? (FAEA, presolubilized substrate) [Aspergillus niger]; wheat bran + H2O -> ferulic acid + ? (FAEA, presolubilized substrate) [Aspergillus niger]
Substrates and products: (E)-3-[5'-((E)-2-ethoxycarbonyl-vinyl)-6,2'-dihydroxy-5,3'-dimethoxy-biphenyl-3-yl]-acrylic acid + H2O -> (E)-3-[5'-((E)-2-carboxy-vinyl)-6,2'-dihydroxy-5,3'-dimethoxy-biphenyl-3-yl]-acrylic acid + ethanol [Aspergillus niger]; (E,E)-4,4'-dihydroxy-5,5'-dimethoxy-3,3'-bicinnamic acid bis(L-arabinofuran-5-O-yl) ester + H2O -> ? [Aspergillus niger]; (E,E)-4,4'-dihydroxy-5,5'-dimethoxy-3,3'-bicinnamic acid L-Arg 4-O-yl ester, beta-D-Xylp-(1->2)-L-Ara-5-O-yl ester + H2O -> ? [Aspergillus niger]; (E,E)-4,4'-dihydroxy-5,5'-dimethoxy-3,3'-bicinnamic acid-bis(L-arabinofuranoside-5-O-yl)ester + H2O -> ? (ara-5-5-ara) [Aspergillus niger]; (O-beta-D-xylopyranosyl-(1-2)-(5-O-trans-feruloyl)-L-arabinofuranoside) + H2O -> ferulic acid + beta-D-xylopyranosyl-1,2-L-arabinofuranoside (Xyl-Ara-ferulate) [Aspergillus niger]; (Z)-2-[4-((E)-2-ethoxycarbonylvinyl)-2-methoxyphenoxy]-3-(4-hydroxy-3-methoxyphenyl)-acrylic acid ethyl ester + H2O -> (Z)-2-[4-((E)-2-ethoxycarbonylvinyl)-2-methoxyphenoxy]-3-(4-hydroxy-3-methoxyphenyl)-acrylic acid + ethanol [Aspergillus niger]; 5-O-(trans-feruloyl)-L-arabinofuranoside + H2O -> ferulic acid + L-arabinose (ara-ferulate) [Aspergillus niger]; 5-O-(trans-feruloyl)-L-arabinofuranoside + H2O -> L-arabinofuranose + ferulic acid [Aspergillus niger]; 7-hydroxy-1-(4-hydroxy-3-methoxy-phenyl)-6-methoxy-1,2-dihydro-naphthalene-2,3-dicarboxylic acid + H2O -> (2S,3S)-5-((E)-2-carboxyvinyl)-2-(4-hydroxy-3-methoxyphenyl)-7-methoxy-2,3-dihydrobenzofuran-3-carboxylic acid ethyl ester + ethanol (i.e. 5-(2-ethoxycarbonylvinyl)-2-(4-hydroxy-3-methoxyphenyl)-7-methoxy-2,3-dihydrobenzofuran-3-carboxylic acid ethyl ester) [Aspergillus niger]; diethyl-5,5'-diferulate + 2 H2O -> 5,5'-diferulate + 2 ethanol [Aspergillus niger]; diethyl-5,5'-diferulate + H2O -> ethyl-5,5'-diferulate + ethanol [Aspergillus niger]; ethyl ferulate + H2O -> ferulic acid + ethanol [Aspergillus niger]; esterase cannot hydrolyze the second ester bond from the 8-5-benzofuran monoester [Aspergillus niger]; O-beta-D-Xylp-(1->2)-[(5-O-(trans-feruloyl)-L-Araf] + H2O -> ? [Aspergillus niger]; trans,trans-diferulic acid diethyl ester + H2O -> (E)-3-[5'-((E)-2-ethoxycarbonyl-vinyl)-6,2'-dihydroxy-5,3'-dimethoxy-biphenyl-3-yl]-acrylic acid + ethanol (i.e. (E)-3-[5'-((E)-2-ethoxycarbonyl-vinyl)-6,2'-dihydroxy-5,3'-dimethoxy-biphenyl-3-yl]-acrylic acid ethyl ester) [Aspergillus niger]
KM: 0.07 mM for (E,E)-4,4'-dihydroxy-5,5'-dimethoxy-3,3'-bicinnamic acid L-Arg 4-O-yl ester, beta-D-Xylp-(1->2)-L-Ara-5-O-yl ester (pH 3.2) [Aspergillus niger]; 0.08 mM for (E,E)-4,4'-dihydroxy-5,5'-dimethoxy-3,3'-bicinnamic acid bis(L-arabinofuranosyl-5-O-yl) ester (pH 6.1) [Aspergillus niger]; 0.11 mM for O-beta-D-Xylp-(1->2)-[(5-O-(trans-feruloyl)-L-Araf] (pH 6.1) [Aspergillus niger]; 0.12 mM for (E,E)-4,4'-dihydroxy-5,5'-dimethoxy-3,3'-bicinnamic acid L-Arg 4-O-yl ester, beta-D-Xylp-(1->2)-L-Ara-5-O-yl ester (pH 6.1) [Aspergillus niger]; 0.14 mM for (E)-3-[5'-((E)-2-ethoxycarbonylvinyl)-6,2'-dihydroxy-5,3'-dimethoxybiphenyl-3-yl]-acrylic acid ethyl ester (pH 3.2) [Aspergillus niger]; 0.27 mM for 5-O-(trans-feruloyl)-L-arabinofuranoside (pH 6.1) [Aspergillus niger]; 0.69 mM for ethyl ferulate (in 2.7% dimethylsulfoxide) [Aspergillus niger]; 0.74 mM for diethyl-5,5'-diferulate (pH 6.1) [Aspergillus niger]; 1.42 mM for ethyl ferulate (pH 3.2) [Aspergillus niger]; 2 mM for (E)-3-[5'-((E)-2-ethoxycarbonyl-vinyl)-6,2'-dihydroxy-5,3'-dimethoxy-biphenyl-3-yl]-acrylic acid (pH 6.1) [Aspergillus niger]; 3.4 mM for ethyl ferulate (pH 6.1) [Aspergillus niger]
Purification: cinnamoyl esterase FAEA [Aspergillus niger]
Names used: ferulic acid esterase A [Aspergillus niger]

Blum, D.L.; Kataeva, I.A.; Li, X.L.; Ljungdahl, L.G. Feruloyl esterase activity of the Clostridium thermocellum cellulosome can be attributed to previously unknown domains of XynY and XynZ (2000), J. Bacteriol., 182, 1346-1351.
Organisms: Acetivibrio thermocellus, Acetivibrio thermocellus JW20, Aspergillus niger, Aspergillus tubingensis, Butyrivibrio fibrisolvens, no activity in Escherichia coli, Orpinomyces sp., Ruminococcus sp., Neocallimastix sp., Pseudomonas fluorescens
Protein: N. patriciarum [Neocallimastix sp.]; subsp. cellulosa [Pseudomonas fluorescens]
Natural substrates and products: coastal bermuda grass + H2O -> ferulic acid + ? [Acetivibrio thermocellus]; feruloyl-polysaccharide + H2O -> ferulate + polysaccharide [Aspergillus niger, Pseudomonas fluorescens, Butyrivibrio fibrisolvens, Orpinomyces sp., Aspergillus tubingensis, Acetivibrio thermocellus, Neocallimastix sp., Ruminococcus sp.]; wheat bran + H2O -> ferulic acid + p-coumaric acid + ? [Aspergillus niger, Acetivibrio thermocellus]
Substrates and products: 5-O-[(E)-feruloyl]-[O-beta-D-xylopyranosyl-(1-2)]-O-alpha-L-arabinofuranosyl-[1-3]-O-beta-D-xylopyranosyl-(1-4)-D-xylopyranose + H2O -> ferulic acid + O-beta-D-xylopyranosyl-(1-2)-O-alpha-L-arabinofuranosyl-(1-3)-O-beta-D-xylopyranosyl-(1-4)-D-xylopyranose [Acetivibrio thermocellus, Acetivibrio thermocellus JW20]; 5-O-[(E)-feruloyl]-[O-beta-D-xylopyranosyl-(1-2)]-O-alpha-L-arabinofuranosyl-[1-3]-O-beta-D-xylopyranosyl-(1-4)-D-xylopyranose + H2O -> ferulic acid + O-beta-D-xylopyranosyl-(1-2)-O-alpha-L-arabinofuranosyl-(1-3)-O-beta-D-xylopyranosyl-(1-4)-D-xylopyranose (FAX3-I) [Neocallimastix sp.]; ethyl ferulate + H2O -> ferulic acid + ethanol [Aspergillus niger, Acetivibrio thermocellus, Acetivibrio thermocellus JW20]; ethyl p-coumarate + H2O -> p-coumaric acid + ethanol [Acetivibrio thermocellus, Acetivibrio thermocellus JW20]; enzyme lacks activity towards carboxymethylcellulose, avicel, p-nitrophenyl(pNP)-arabinopyranoside, pNP-glucopyranoside, pNP-xylopyranoside and pNP-acetate [Acetivibrio thermocellus, Acetivibrio thermocellus JW20]; O-5-O-[(E)-feruloyl]-alpha-L-arabinofuranosyl-(1-3)-O-beta-D-xylopyranosyl-(1-4)-D-xylopyranose + H2O -> ferulic acid + alpha-L-arabinofuranosyl-(1-3)-O-beta-D-xylopyranosyl-(1-4)-D-xylopyranose (FAXX) [Acetivibrio thermocellus, Neocallimastix sp., Acetivibrio thermocellus JW20]
Specific activity: 26.6 µmol/min/mg (FAE-XynZ) [Acetivibrio thermocellus]
Molecular weight: 45000 Da (domain XynZ, expected product of the 1,203-bp gene) [Acetivibrio thermocellus]; 2000000 Da (cellulosome enzyme-complex) [Acetivibrio thermocellus]
pH optimum: 4-7 (recombinant enzyme) [Acetivibrio thermocellus]
pH range: 3-10 [Acetivibrio thermocellus]
Temperature optimum: 50-60 °C [Acetivibrio thermocellus]
Temperature range: 70 °C (recombinant enzyme) [Acetivibrio thermocellus]
Thermal stability: 70-90 °C (stable for 6h, loses 50% activity at 80°C within 3 h, loses all activity after 1 h at 90°C) [Acetivibrio thermocellus]
Cloning: domains XynY and XynZ containing homolgy sequences to Orpinomyces feruloyl esterase cloned and expressed in Escherichia coli [Acetivibrio thermocellus]
Purification: recombinant protein [Acetivibrio thermocellus]
Names used: cellulosome multi-enzyme complex [Acetivibrio thermocellus]; cellulosome xylanase Z feruloyl esterase [Acetivibrio thermocellus]

Blum, D.L.; Schubot, F.D.; Ljungdahl, L.G.; Rose, J.P.; Wang, B.C. Crystallization and preliminary x-ray analysis of the Clostridium thermocellum cellulosome xylanase Z feruloyl esterase domain (2000), Acta Crystallogr. Sect. D, 56, 1027-1029.
Organisms: Acetivibrio thermocellus, Aspergillus niger, Aspergillus tubingensis, Butyrivibrio fibrisolvens, Orpinomyces sp., Piromyces sp. 'equi', Pseudomonas fluorescens
Natural substrates and products: feruloyl-polysaccharide + H2O -> ferulate + polysaccharide [Aspergillus niger, Pseudomonas fluorescens, Butyrivibrio fibrisolvens, Orpinomyces sp., Aspergillus tubingensis, Acetivibrio thermocellus, Piromyces sp. 'equi']
Substrates and products: O-5-O-[(E)-feruloyl]-alpha-L-arabinofuranosyl-(1-3)-O-beta-D-xylopyranosyl-(1-4)-D-xylopyranose + H2O -> ferulic acid + alpha-L-arabinofuranosyl-(1-3)-O-beta-D-xylopyranosyl-(1-4)-D-xylopyranose (FAXX) [Acetivibrio thermocellus]
Crystal structure: crystals belong to the orthorhombic space group [Acetivibrio thermocellus]
Cloning: domains XynY and XynZ containing homolgy sequences to Orpinomyces feruloyl esterase cloned and expressed in Escherichia coli [Acetivibrio thermocellus]
Purification: recombinant protein [Acetivibrio thermocellus]

Kroon, P.A.; Williamson, G.; Fish, N.M.; Archer, D.B.; Belshaw, N.J. A modular esterase from Penicillium funiculosum which releases ferulic acid from plant cell walls and binds crystalline cellulose contains a carbohydrate binding module (2000), Eur. J. Biochem., 267, 6740-6752.
Organisms: Acetivibrio thermocellus, Aspergillus awamori, Aspergillus niger, Aspergillus sp., Butyrivibrio fibrisolvens, Orpinomyces sp., Piromyces sp. 'equi', Talaromyces funiculosus, Talaromyces funiculosus IMI-134756
Protein: IMI-134756 [Talaromyces funiculosus, Talaromyces funiculosus IMI-134756]
Natural substrates and products: feruloyl-polysaccharide + H2O -> ferulate + polysaccharide [Aspergillus niger, Butyrivibrio fibrisolvens, Aspergillus sp., Aspergillus awamori, Orpinomyces sp., Talaromyces funiculosus, Acetivibrio thermocellus, Piromyces sp. 'equi']; sugar beet pulp + H2O -> ferulic acid + ? [Aspergillus niger, Aspergillus sp.]; sugar beet pulp + H2O -> ferulic acid + ? (untreated sugar beet pulp) [Talaromyces funiculosus]; wheat bran + H2O -> ferulic acid + p-coumaric acid + ? [Aspergillus niger, Aspergillus sp., Aspergillus awamori, Acetivibrio thermocellus]; wheat bran + H2O -> ferulic acid + p-coumaric acid + ? (untreated wheat bran) [Talaromyces funiculosus]
Substrates and products: 1-naphthyl acetate + H2O -> acetic acid + 1-naphthol [Aspergillus sp., Aspergillus awamori, Talaromyces funiculosus, Talaromyces funiculosus IMI-134756]; acetylxylan + H2O -> acetic acid + ? [Aspergillus awamori, Talaromyces funiculosus, Talaromyces funiculosus IMI-134756]; de-starched wheat bran + H2O -> ferulic acid + ? [Aspergillus niger, Talaromyces funiculosus, Talaromyces funiculosus IMI-134756]; ferulic acid methyl ester + H2O -> ferulic acid + methanol [Aspergillus niger, Aspergillus sp., Aspergillus awamori, Talaromyces funiculosus]; feruloyl arabinoside + H2O -> ferulic acid + coumaric acid + cinnamic acid + arabinose [Aspergillus sp., Talaromyces funiculosus]; methyl caffeate + H2O -> caffeic acid + methanol [Aspergillus niger, Talaromyces funiculosus]; no activity toward methyl sinapate [Talaromyces funiculosus, Talaromyces funiculosus IMI-134756]; O-5-O-[(E)-feruloyl]-alpha-L-arabinofuranosyl-(1-3)-O-beta-D-xylopyranosyl-(1-4)-D-xylopyranose + H2O -> ferulic acid + alpha-L-arabinofuranosyl-(1-3)-O-beta-D-xylopyranosyl-(1-4)-D-xylopyranose (FAXX) [Aspergillus awamori, Talaromyces funiculosus, Acetivibrio thermocellus]; p-coumaric acid methyl ester + H2O -> p-coumaric acid + methanol [Aspergillus niger, Aspergillus sp., Aspergillus awamori, Talaromyces funiculosus, Talaromyces funiculosus IMI-134756]; triacetin + H2O -> acetate + glycerol [Talaromyces funiculosus]; [5-O-(trans-feruloyl)-alpha-L-arabinofuranosyl]-(1->3)-beta-D-xylopyranosyl-(1->4)-D-xylopyranoside + H2O -> ferulate + alpha-L-arabinofuranosyl]-(1->3)-beta-D-xylopyranosyl-(1->4)-D-xylopyranoside [Talaromyces funiculosus]
Inhibitors (-): glucose [Talaromyces funiculosus]
KM: 0.0068 mM for methyl p-coumarate [Talaromyces funiculosus]; 0.0246 mM for alpha-L-arabinofuranosyl]-(1->3)-beta-D-xylopyranosyl-(1->4)-D-xylopyranoside [Talaromyces funiculosus]; 0.0472 mM for methyl ferulate [Talaromyces funiculosus]; 0.139 mM for methyl caffeate [Talaromyces funiculosus]
Specific activity: 0.25 µmol/min/mg (acetylated xylan as substrate) [Talaromyces funiculosus]; 0.49 µmol/min/mg (alpha-naphthyl acetate as substrate) [Talaromyces funiculosus]; 0.7 µmol/min/mg (triacetin as substrate) [Talaromyces funiculosus]; 22.5 µmol/min/mg (methyl ferulate as substrate) [Talaromyces funiculosus]; 24.6 µmol/min/mg (FAXX as substrate) [Talaromyces funiculosus]; 36.1 µmol/min/mg (methyl p-coumarate as substrate) [Talaromyces funiculosus]
Molecular weight: 35450 Da (predicted molecular mass of mature polypeptide) [Talaromyces funiculosus]; 40000 Da (mass spectrometry) [Talaromyces funiculosus]; 53000 Da (SDS-PAGE) [Talaromyces funiculosus]
Cloning: gene fragment containing 1120-bp ORF for faeB obtained by PCR, cloned and expressed in Escherichia coli XL1-blue MRF [Talaromyces funiculosus]
Names used: FAEB [Talaromyces funiculosus]; ferulic acid esterase B [Talaromyces funiculosus]

Donaghy, J.A.; Bronnenmeier, K.; Soto-Kelly, P.F.; McKay, A.M. Purification and characterization of an extracellular feruloyl esterase from the thermophilic anaerobe Clostridium stercorarium (2000), J. Appl. Microbiol., 88, 458-466.
Organisms: Aspergillus awamori, Aspergillus sp., Fibrobacter succinogenes, Neocallimastix sp., Penicillium expansum, Schizophyllum commune, Streptomyces olivochromogenes, Streptomyces viridosporus, Talaromyces pinophilus, Pseudomonas fluorescens, Thermoclostridium stercorarium, Thermoclostridium stercorarium NCIMB 11754
Protein: subsp. cellulosa [Pseudomonas fluorescens]; NCIMB 11754 [Thermoclostridium stercorarium, Thermoclostridium stercorarium NCIMB 11754]
Natural substrates and products: birchwood xylan + H2O -> ferulic acid + ? [Thermoclostridium stercorarium]; feruloyl-polysaccharide + H2O -> ferulate + polysaccharide [Pseudomonas fluorescens, Streptomyces olivochromogenes, Fibrobacter succinogenes, Aspergillus sp., Schizophyllum commune, Aspergillus awamori, Thermoclostridium stercorarium, Penicillium expansum, Streptomyces viridosporus, Talaromyces pinophilus, Neocallimastix sp.]
Substrates and products: de-starched wheat bran + H2O -> ferulic acid + ? [Streptomyces olivochromogenes, Schizophyllum commune, Thermoclostridium stercorarium, Talaromyces pinophilus, Thermoclostridium stercorarium NCIMB 11754]; ethyl ferulate + H2O -> ferulic acid + ethanol [Thermoclostridium stercorarium, Thermoclostridium stercorarium NCIMB 11754]; ferulic acid methyl ester + H2O -> ferulic acid + methanol [Streptomyces olivochromogenes, Aspergillus sp., Aspergillus awamori, Thermoclostridium stercorarium, Penicillium expansum, Talaromyces pinophilus, Neocallimastix sp., Thermoclostridium stercorarium NCIMB 11754]; methyl caffeate + H2O -> caffeic acid + methanol [Thermoclostridium stercorarium, Penicillium expansum]; methyl sinapinate + H2O -> sinapic acid + methanol [Streptomyces olivochromogenes, Thermoclostridium stercorarium]; no activity towards the benzoic acid esters methyl syringate and methyl vanillate [Thermoclostridium stercorarium, Thermoclostridium stercorarium NCIMB 11754]; O-5-O-[(E)-feruloyl]-alpha-L-arabinofuranosyl-(1-3)-O-beta-D-xylopyranosyl-(1-4)-D-xylopyranose + H2O -> ferulic acid + alpha-L-arabinofuranosyl-(1-3)-O-beta-D-xylopyranosyl-(1-4)-D-xylopyranose (FAXX) [Aspergillus awamori, Thermoclostridium stercorarium, Penicillium expansum, Neocallimastix sp.]; p-coumaric acid methyl ester + H2O -> p-coumaric acid + methanol [Streptomyces olivochromogenes, Aspergillus sp., Aspergillus awamori, Thermoclostridium stercorarium, Talaromyces pinophilus, Thermoclostridium stercorarium NCIMB 11754]
Inhibitors (-): Ca2+ [Thermoclostridium stercorarium]; Co2+ [Thermoclostridium stercorarium]; Cu2+ [Penicillium expansum, Talaromyces pinophilus, Thermoclostridium stercorarium]; Fe3+ [Thermoclostridium stercorarium]; Mg2+ [Thermoclostridium stercorarium]; Mn2+ [Thermoclostridium stercorarium]; Zn2+ [Aspergillus awamori, Thermoclostridium stercorarium]
KM: 0.04 mM for methyl ferulate [Thermoclostridium stercorarium]; 0.86 mM for methyl p-coumarate [Thermoclostridium stercorarium]
Specific activity: 26 µmol/min/mg (methyl caffeate as substrate) [Thermoclostridium stercorarium]; 58 µmol/min/mg (methyl coumarate as substrate) [Thermoclostridium stercorarium]; 63 µmol/min/mg (methyl sinapate as substrate) [Thermoclostridium stercorarium]; 75 µmol/min/mg (methyl ferulate as substrate) [Thermoclostridium stercorarium]; 88 µmol/min/mg (ethyl ferulate as substrate) [Thermoclostridium stercorarium]
Localisation: extracellular [Streptomyces olivochromogenes, Aspergillus sp., Aspergillus awamori, Thermoclostridium stercorarium, Penicillium expansum, Talaromyces pinophilus, Neocallimastix sp.]
Subunits: monomer [Streptomyces olivochromogenes, Aspergillus awamori, Talaromyces pinophilus, Neocallimastix sp.]; monomer (1 * 33000, SDS-PAGE) [Thermoclostridium stercorarium]
Molecular weight: 18000 Da (gel filtration, anomalous retardation of the purified enzyme) [Thermoclostridium stercorarium]; 33000 Da (SDS-PAGE, gel filtration) [Thermoclostridium stercorarium]
pH optimum: 8 [Thermoclostridium stercorarium]; 9 [Streptomyces viridosporus]
pH range: 7-8.5 [Thermoclostridium stercorarium]
Temperature optimum: 65 °C [Thermoclostridium stercorarium]
Thermal stability: 70 °C (activity rapidly decreases above, loses 30% activity after 15 min) [Thermoclostridium stercorarium]
Storage: -20°C, approximately 70% original activity retained after storage for 3 months [Thermoclostridium stercorarium]
Application: nutrition [Aspergillus awamori, Penicillium expansum]; nutrition (enzymes capable of cleaving phenolic acid-ester cross-linkages have applications in food and food-related industries like baking industry, food flavour industry, animal nutrition and plant processing) [Thermoclostridium stercorarium]

McAuley, K.E.; Svendsen, A.; Patkar, S.A.; Wilson, K.S. Structure of a feruloyl esterase from Aspergillus niger (2004), Acta Crystallogr. Sect. D, 60, 878-887.
Organisms: Aspergillus niger
Protein: faeA (O42807) (feruloyl esterase type A)
Natural substrates and products: feruloyl polysaccharide + H2O -> ferulic acid + diferulic acid + arabinoxylan + lignin + ? (involved in the degradation of plant cell wall material, breaks ferulic acid cross-links between cell wall components)
Localisation: extracellular
Post-translational modification: glycoprotein (glycosylation at Asp79)
Crystal structure: hanging drop vapor diffusion method
Cloning: expressed in Aspergillus oryzae
Purification: recombinant enzyme
Application: synthesis (potential use for the production of ferulic acid as precursor for the synthesis of sun-blocker or food flavors)
Names used: FAE-III; FAEA

Tarbouriech, N.; Prates, J.A.; Fontes, C.M.; Davies, G.J. Molecular determinants of substrate specificity in the feruloyl esterase module of xylanase 10B from Clostridium thermocellum (2005), Acta Crystallogr. Sect. D, 61, 194-197.
Organisms: Acetivibrio thermocellus
Protein: feruloyl esterase module of cellulosomal xylanase 10B
Natural substrates and products: feruloyl polysaccharide + H2O -> ferulic acid + ? (involved in the degradation of plant cell wall material, breaks ferulic acid cross-links between cell wall components); hemicellulose + H2O -> ferulic acid + ? (involved in the degradation of plant cell wall material, breaks ferulic acid cross-links between cell wall competents)
Localisation: extracellular
Variants: S954A (S954 involved in catalytic mechanism)
Crystal structure: hanging drop vapor diffusion method
Names used: xylanase 10B (feruloyl esterase module of cellulosomal xylanase 10B); Xyn10B

Biely, P.; Mastihubova, M.; van Zyl, W.H.; Prior, B.A. Differentiation of feruloyl esterases on synthetic substrates in alpha-arabinofuranosidase-coupled and ultraviolet-spectrophotometric assays (2002), Anal. Biochem., 311, 68-75.
Organisms: Aspergillus oryzae
Natural substrates and products: feruloyl polysaccharide + H2O -> ferulic acid + ? (involved in the degradation of plant cell wall material, breaks ferulic acid cross-links between cell wall components); hemicellulose + H2O -> ferulic acid + arabinoxylan + pectin + ? (involved in the degradation of plant cell wall material, breaks ferulic acid cross-links between cell wall components)
Substrates and products: 4-nitrophenyl 2-O-trans-feruloyl-alpha-L-arabinofuranoside + H2O -> ferulic acid + 4-nitrophenyl alpha-L-arabinofuranoside (O-5 linkage is hydrolyzed much faster than the O-2 linkage); 4-nitrophenyl 2-O-trans-feruloyl-alpha-L-arabinofuranoside + H2O -> ferulic acid + 4-nitrophenyl alpha-L-arabinofuranoside (suitable substrate for the determination of enzyme activity in a coupled assay together with alpha-L-arabinofuranosidase); 4-nitrophenyl 5-O-trans-feruloyl-alpha-L-arabinofuranoside + H2O -> ferulic acid + 4-nitrophenyl alpha-L-arabinofuranoside (O-5 linkage is hydrolyzed much faster than the O-2 linkage); 4-nitrophenyl 5-O-trans-feruloyl-alpha-L-arabinofuranoside + H2O -> ferulic acid + 4-nitrophenyl alpha-L-arabinofuranoside (suitable substrate for the determination of enzyme activity in a coupled assay together with alpha-L-arabinofuranosidase)
KM: 0.23 mM for 4-nitrophenyl 5-O-trans-feruloyl-alpha-L-arabinofuranoside (pH 5.5, 30°C); 0.28 mM for 4-nitrophenyl 2-O-trans-feruloyl-alpha-L-arabinofuranoside (pH 5.5, 30°C)
Localisation: extracellular
Application: synthesis (isolation of phenolic acids from lignocellulosic wastes as precursors for the synthesis of chemicals); synthesis (potential application in the bioconversion of lignocellulosic wastes yielding ferulic acid as precursor for chemical synthesis)

Rumbold, K.; Biely, P.; Mastihubova, M.; Gudelj, M.; Gubitz, G.; Robra, K.H.; Prior, B.A. Purification and properties of a feruloyl esterase involved in lignocellulose degradation by Aureobasidium pullulans (2003), Appl. Environ. Microbiol., 69, 5622-5626.
Organisms: Aureobasidium pullulans, Aureobasidium pullulans NRRL Y 2311-1
Protein: produces feruloyl esterase activity when grown on birchwood xylan [Aureobasidium pullulans, Aureobasidium pullulans NRRL Y 2311-1]
Natural substrates and products: feruloyl polysaccharide + H2O -> ferulic acid + ? (involved in the degradation of plant cell wall material, breaks ferulic acid cross-links between cell wall components) [Aureobasidium pullulans, Aureobasidium pullulans NRRL Y 2311-1]; lignocellulose + H2O -> ferulic acid + ? [Aureobasidium pullulans]; wheat bran + H2O -> ferulic acid + ? [Aureobasidium pullulans, Aureobasidium pullulans NRRL Y 2311-1]
Substrates and products: 4-nitrophenyl 2-O-trans-feruloyl-alpha-L-arabinofuranoside + H2O -> ferulic acid + 4-nitrophenyl alpha-L-arabinofuranoside (2-O and 5-O linked ferulate is hydrolyzed equally well) [Aureobasidium pullulans]; 4-nitrophenyl 4-O-trans-feruloylxylopyranoside + H2O -> ferulic acid + ? [Aureobasidium pullulans]; 4-nitrophenyl 5-O-trans-feruloyl-alpha-L-arabinofuranoside + H2O -> ferulic acid + 4-nitrophenyl alpha-L-arabinofuranoside (2-O and 5-O linked ferulate is hydrolyzed equally well) [Aureobasidium pullulans]; methyl caffeate + H2O -> caffeic acid + methanol [Aureobasidium pullulans, Aureobasidium pullulans NRRL Y 2311-1]; methyl ferulate + H2O -> ferulic acid + methanol [Aureobasidium pullulans]; methyl p-coumarate + H2O -> p-coumaric acid + methanol (highest activity of all substrates tested) [Aureobasidium pullulans]; methyl sinapinate + H2O -> sinapic acid + methanol [Aureobasidium pullulans, Aureobasidium pullulans NRRL Y 2311-1]; O-[5-O-[(E)-feruloyl]-alpha-L-arabinofuranosyl]-(1,3)-O-beta-D-xylopyranosyl-(1,4)-D-xylopyranose + H2O -> ferulic acid + alpha-L-arabinofuranosyl-(1,3)-O-beta-D-xylopyranosyl-(1,4)-D-xylopyranose [Aureobasidium pullulans]; p-nitrophenyl acetate + H2O -> ? [Aureobasidium pullulans]; p-nitrophenyl butyrate + H2O -> ? (poor substrate) [Aureobasidium pullulans, Aureobasidium pullulans NRRL Y 2311-1]
KM: 0.01 mM for methyl p-coumarate (30°C) [Aureobasidium pullulans]; 0.05 mM for methyl ferulate (30°C) [Aureobasidium pullulans]; 0.1 mM for methyl caffeate (30°C) [Aureobasidium pullulans]; 0.14 mM for methyl sinapinate (30°C) [Aureobasidium pullulans]; 0.23 mM for 4-nitrophenyl 2-O-trans-feruloyl-alpha-L-arabinofuranoside (30°C) [Aureobasidium pullulans]; 0.27 mM for 4-nitrophenyl 5-O-trans-feruloyl-alpha-L-arabinofuranoside (30°C) [Aureobasidium pullulans]
kcat: 2-3.7 s-1 for methyl sinapinate (30°C) [Aureobasidium pullulans]; 15.3 s-1 for methyl ferulate (30°C) [Aureobasidium pullulans]; 30 s-1 for methyl caffeate (30°C) [Aureobasidium pullulans]; 31.1 s-1 for methyl p-coumarate (30°C) [Aureobasidium pullulans]; 65.5 s-1 for 4-nitrophenyl 5-O-trans-feruloyl-alpha-L-arabinofuranoside (30°C) [Aureobasidium pullulans]; 70.2 s-1 for 4-nitrophenyl 2-O-trans-feruloyl-alpha-L-arabinofuranoside (30°C) [Aureobasidium pullulans]
Specific activity: 0.02 µmol/min/mg (p-nitrophenyl butyrate as substrate, 30°C) [Aureobasidium pullulans]; 12.9 µmol/min/mg (methyl sinapinate as substrate, 30°C) [Aureobasidium pullulans]; 21.6 µmol/min/mg (methyl ferulate as substrate, 30°C) [Aureobasidium pullulans]; 30.4 µmol/min/mg (methyl caffeate as substrate, 30°C) [Aureobasidium pullulans]; 31.8 µmol/min/mg (p-nitrophenyl acetate as substrate, 30°C) [Aureobasidium pullulans]; 35.3 µmol/min/mg (methyl p-coumarate as substrate, 30°C) [Aureobasidium pullulans]; 35.9 µmol/min/mg (O-{5-O-[(E)-feruloyl]-alpha-L-arabinofuranosyl}-(1,3)-O-beta-D-xylopyranosyl-(1,4)-D-xylopyranose as substrate, 30°C) [Aureobasidium pullulans]; 68.8 µmol/min/mg (purified enzyme, 30°C) [Aureobasidium pullulans]; 71.1 µmol/min/mg (4-nitrophenyl 2-O-trans-feruloyl-alpha-L-arabinofuranoside as substrate, 30°C) [Aureobasidium pullulans]; 73.2 µmol/min/mg (4-nitrophenyl 4-O-trans-feruloylxylopyranoside as substrate, 30°C) [Aureobasidium pullulans]; 74.6 µmol/min/mg (4-nitrophenyl 5-O-trans-feruloyl-alpha-L-arabinofuranoside as substrate, 30°C) [Aureobasidium pullulans]
Localisation: extracellular [Aureobasidium pullulans]
Post-translational modification: glycoprotein (48% glycosylation) [Aureobasidium pullulans]
Subunits: monomer (1 * 210000, SDS-PAGE, native mass by gel filtration, 110000 Da estimated by SDS-PAGE for the deglycosylated form) [Aureobasidium pullulans]
Molecular weight: 210000 Da (gel filtration) [Aureobasidium pullulans]
pH optimum: 6.7 [Aureobasidium pullulans]
pH range: 4-8.5 (50% of activity at pH 4 and 8.5) [Aureobasidium pullulans]
Temperature optimum: 60 °C [Aureobasidium pullulans]
Temperature range: 30 °C (79% of maximum activity) [Aureobasidium pullulans]
pI: 6.5 (isoelectric focusing) [Aureobasidium pullulans]
Storage: 4°C, crude culture filtrate, 6 months, 20% loss of activity [Aureobasidium pullulans]; 4°C, partially purified enzyme, 1 month, 50% loss of activity [Aureobasidium pullulans]